Toll-like receptors in skin
Toll-like receptors in skin. Lloyd S. Miller. Adv Dermatol. ;24:71-87. PMC2633625, Figure 2

Each TLR recognizes a different microbial component. TLR2 forms a heterodimer with TLR1 or TLR6 to recognize tri- and di-acyl lipopeptides, respectively. TLR4 recognizes LPS and TLR5 recognizes flagellin. These TLRs are located on the cell membrane and become internalized into phagosomes after interaction with their ligands. In contrast, TLR3 recognizes viral dsRNA, TLR7 and TLR8 recognize viral ssRNA, and TLR9 recognizes hypomethylated DNA (CpG motifs) of both bacteria and viruses and are located in intracellular membranes of endosomes and lysosomes. TLRs utilize MyD88 and TRIF adapters to initiate signaling. All TLRs except TLR3 can signal via MyD88. TLR2 and TLR4 also require the presence of TIRAP. MyD88 initiates a signaling cascade that eventually results in activation of NF-κB (and other pathways) to promote transcription of immunomodulatory genes. In contrast, TLR3 and TLR4 can also signal via TRIF in a MyD88-independent pathway. The TRIF pathway is critical in activating IRF3 (and IRF7), which promotes production of type I interferon (i.e. IFNα and IFNβ) and anti-viral immune responses.

Possible Homo sapiens genes, matched automatically to the figure's text: TLR5, TLR4, TLR1, TLR2, TLR6, TLR9, TLR7, TLR3, MYD88, TIRAP, IRAK4, TRAF6, IRF3
